# The Viral Pore-forming Toxin (VPT) Family (TC 1.C.141)

Transporter Classification Database family. Class 1: Channels/Pores; subclass 1.C: Pore-Forming Toxins (Proteins and Peptides). 4 transport systems.

1.C.141.1.1  Viral pore-forming toxin of 299 aas with 1 C-terminal TMS.
  Example: Toxin of Caudoviricetes sp.
  Protein: DAZ73288.1 - MAG TPA: pore-forming toxin - Caudoviricetes sp. - 1 TMS

1.C.141.1.2  Putative toxin of 241 aas and 1 C-terminal TMS as well as 1 potential TMS ae about residue 140.
  Example: Toxin of Acetivibrio ethanolgignens
  Protein: MFW5670214.1 - MAG: hypothetical protein ACOCM4_13440 - Acetivibrio ethanolgignens - 2 TMS

1.C.141.1.3  Putative partial toxin of 442 aas and 2 C-terminal TMSs.
  Example: Toxin of Enterocloster clostridioformis
  Protein: MFR0812495.1 - MAG: hypothetical protein ACLSIK_21045, partial - Enterocloster clostridioformis - 2 TMS

1.C.141.1.4  Uncharacterized protein of 661 aas and 3 possible TMSs at about residues 110, 190 and 370. Each of these putative TMSs might be doublets.
  Example: UP of Lachnospiraceae bacterium
  Protein: MBQ7924898.1 - MAG: hypothetical protein IJ335_01225 - Lachnospiraceae bacterium - 3 TMS